MIBiG BGC0001460: decaplanin

Organism: Amycolatopsis decaplanina DSM 44594 (NCBI taxon 1284240)
Biosynthetic class: NRPS, Type I
Locus: AOHO01000074.1, positions 276857-343203
Annotation: completeness complete, quality questionable.

Compounds
- decaplanin: C72H86ClN9O28, 1559.5271 Da; SMILES CC1C(C(C(C(O1)OC2C(C(C(OC2OC3=C4C=C5C=C3OC6=C(C=C(C=C6)C(C(C(=O)NC(C(=O)NC5C(=O)NC7C8=CC(=C(C=C8)O)C9=C(C=C(C=C9C(NC(=O)C(C(C1=CC=C(O4)C=C1)OC1CC(C(C(O1)C)O)(C)N)NC7=O)C(=O)O)O)O)CC(=O)N)NC(=O)C(CC(C)C)NC)O)Cl)CO)O)O)O)O)O; bioactivity: antibacterial; database ids pubchem:195570

[e-mail removed]

Genes, in cluster order
- H074_31612 (EME52961.1; 358 aa, - strand): phospho-2-dehydro-3-deoxyheptonate aldolase. EC 2.5.1.54
- H074_31617 (EME52962.1; 265 aa, - strand): enoyl-CoA hydratase. predicted role: biosynthetic, additional; domain order ECH
- H074_31622 (EME52963.1; 408 aa, - strand): enoyl-CoA hydratase. predicted role: biosynthetic, additional; domain order ECH
- H074_31627 (EME52964.1; 220 aa, - strand): enoyl-CoA hydratase. domain order ECH
- H074_31632 (EME52965.1; 341 aa, - strand): chalcone and stilbene synthases-like protein. predicted role: biosynthetic; domains Chal_sti_synt_N, Chal_sti_synt_C
- H074_31637 (EME52966.1; 205 aa, - strand): dTDP-4-dehydrorhamnose 3,5-epimerase. predicted role: biosynthetic, additional; domains dTDP_sugar_isom
- H074_31642 (EME52967.1; 369 aa, - strand): glutamine--scyllo-inositol transaminase. predicted role: biosynthetic, additional; domains DegT_DnrJ_EryC1
- H074_31647 (EME52968.1; 323 aa, - strand): NAD-dependent epimerase/dehydratase. predicted role: biosynthetic, additional
- H074_31652 (EME52969.1; 476 aa, - strand): 2,3-dehydratase
- H074_31657 (EME52970.1; 449 aa, - strand): sodium/hydrogen exchanger. predicted role: transport
- H074_31662 (EME52971.1; 359 aa, - strand): FMN-dependent alpha-hydroxy acid dehydrogenase
- H074_31667 (EME52972.1; 350 aa, - strand): 4-hydroxyphenylpyruvate dioxygenase
- H074_31672 (EME52973.1; 396 aa, - strand): cytochrome P450. predicted role: biosynthetic, additional; domains p450
- H074_31677 (EME52974.1; 578 aa, - strand): non-ribosomal peptide synthetase. predicted role: biosynthetic; domain order AMP-binding - PCP
- H074_31682 (EME52975.1; 276 aa, - strand): alpha/beta hydrolase fold containing protein. predicted role: biosynthetic, additional; domains PF00561, Abhydrolase_6
- H074_31687 (EME52976.1; 428 aa, + strand): GntR family transcriptional regulator. predicted role: biosynthetic, additional; domain order Aminotran_1_2
- H074_31692 (EME52977.1; 290 aa, - strand): hypothetical protein. predicted role: biosynthetic, additional
- H074_31697 (EME52978.1; 277 aa, - strand): LmbE family protein. predicted role: biosynthetic, additional; domains PIG-L
- H074_31702 (EME52979.1; 408 aa, - strand): NDP-hexose C-3 methyl transferase
- H074_31707 (EME52980.1; 410 aa, - strand): glycosyl transferase family protein. predicted role: biosynthetic, additional; domains Glyco_transf_28
- H074_31712 (EME52981.1; 406 aa, - strand): glycosyl transferase family protein. predicted role: biosynthetic, additional; domains Glyco_transf_28
- H074_31717 (EME52982.1; 396 aa, - strand): glycosyl transferase family protein. predicted role: biosynthetic, additional; domains Glyco_transf_28
- H074_31722 (EME52983.1; 491 aa, - strand): tryptophan halogenase. predicted role: biosynthetic, additional; domains Trp_halogenase
- H074_31727 (EME52984.1; 406 aa, - strand): cytochrome P450 FAS1. predicted role: biosynthetic, additional; domains p450
- H074_31732 (EME52985.1; 398 aa, - strand): cytochrome P450 FAS1. predicted role: biosynthetic, additional; domains p450
- H074_31737 (EME52986.1; 391 aa, - strand): linalool 8-monooxygenase. predicted role: biosynthetic, additional; domains p450
- H074_31742 (EME52987.1; 69 aa, - strand): MbtH-like protein. predicted role: biosynthetic, additional
- H074_31747 (EME52988.1; 1832 aa, - strand): amino acid adenylation protein. predicted role: biosynthetic; domain order Cglyc - AMP-binding - PCP - X - Thioesterase
- H074_31752 (EME52989.1; 4056 aa, - strand): amino acid adenylation protein. predicted role: biosynthetic; domain order NRPS-COM_Nterm - Cglyc - AMP-binding - PCP - Epimerization - TIGR01720 - Cglyc - AMP-binding - PCP - Epimerization - TIGR01720 - Cglyc - AMP-binding - PCP
- H074_31757 (EME52990.1; 3149 aa, - strand): amino acid adenylation protein. predicted role: biosynthetic; domain order AMP-binding - PCP - Cglyc - AMP-binding - PCP - Epimerization - TIGR01720 - Condensation_DCL - AMP-binding - PCP
- H074_31762 (EME52991.1; 650 aa, - strand): ABC transporter. predicted role: transport
- H074_31767 (EME52992.1; 276 aa, - strand): prephenate dehydrogenase. EC 1.3.1.12
- H074_31772 (EME52993.1; 324 aa, - strand): streptomycin biosynthesis operon regulator
- H074_31777 (EME52994.1; 202 aa, - strand): D-Ala-D-Ala dipeptidase. predicted role: resistance
- vanB (H074_31782, EME52995.1; 346 aa, - strand): D-alanine--D-lactate ligase. predicted role: biosynthetic, additional; domains Dala_Dala_lig_N, ATP-grasp_3, Dala_Dala_lig_C, ATP-grasp
- H074_31787 (EME52996.1; 287 aa, - strand): D-isomer specific 2-hydroxyacid dehydrogenase. predicted role: biosynthetic, additional; domains 2-Hacid_dh_C

Assembly line
Modules named Unk have no recorded position, so they may be out of order or listed twice.
Module Unk01 on H074_31677 (NRPS type1): adenylation selecting tyrosine [Structure-based inference [PMID 23558534]]
Module Unk02 on H074_31747 (NRPS type1): adenylation selecting 3,5-dihydroxyphenylglycine [Structure-based inference [PMID 23558534]]
Module Unk03 on H074_31752 (NRPS type1): adenylation selecting 4-hydroxyphenylglycine [Structure-based inference [PMID 23558534]]
Module Unk04 on H074_31752 (NRPS type1): adenylation selecting 4-hydroxyphenylglycine [Structure-based inference [PMID 23558534]]
Module Unk05 on H074_31752 (NRPS type1): adenylation selecting R-beta-hydroxytyrosine [Structure-based inference [PMID 23558534]]
Module Unk06 on H074_31757 (NRPS type1): adenylation selecting leucine [Structure-based inference [PMID 23558534]]
Module Unk07 on H074_31757 (NRPS type1): adenylation selecting R-beta-hydroxytyrosine [Structure-based inference [PMID 23558534]]
Module Unk08 on H074_31757 (NRPS type1): adenylation selecting asparagine [Structure-based inference [PMID 23558534]]

References: PMID 14742486, PMID 23558534